# allophycocyanin beta subunit
KEGG ortholog K02093
Symbol: apcB

[Pathways]
- Photosynthesis - antenna proteins (map00196)
- Metabolic pathways (map01100)

[Functional classification]
- KEGG Orthology (KO) > Brite Hierarchies > Protein families: metabolism > Photosynthesis proteins
- Photosynthesis proteins > Antenna proteins > Phycobilisome - Cyanobacteria, Red alga [OT] > Allophycocyanin (AP)

[Genes in model organisms]
- Synechocystis sp. PCC 6803: apcB
